One subsystem of Parageobacillus thermoglucosidasius NCIMB 11955 genome-scale model (BioModels BIOMD0000001084), a genome-scale metabolic model of Parageobacillus thermoglucosidasius: 17 reactions and 12 genes.

1. S-Aminomethyldihydrolipoylprotein:(6S)-tetrahydrofolate aminomethyltransferase (ammonia-forming), EC 2.1.2.10
   H+ + 5-Formyltetrahydrofolate => H2O + 5,10-Methenyltetrahydrofolate  (cytosol)
   Genes: RTMO00049

2. 5,10-methylenetetrahydrofolate:NADP+ oxidoreductase, EC 1.5.1.5
   5,10-Methylenetetrahydrofolate + NADP+ <=> 5,10-Methenyltetrahydrofolate + NADPH  (cytosol)
   Genes: RTMO01996

3. 5,10-Methenyltetrahydrofolate 5-hydrolase (decyclizing), EC 3.5.4.9, 1.5.1.15
   H2O + 5,10-Methenyltetrahydrofolate <=> 10-Formyltetrahydrofolate + H+  (cytosol)
   Genes: RTMO01996

4. 10-Formyltetrahydrofolate amidohydrolase, EC 3.5.1.10
   H2O + 10-Formyltetrahydrofolate => Formate + H+ + Tetrahydrofolate  (cytosol)
   Genes: RTMO02325

5. Formate:tetrahydrofolate ligase (ADP-forming), EC 6.3.4.3
   ATP + Formate + Tetrahydrofolate => 10-Formyltetrahydrofolate + ADP + Orthophosphate  (cytosol)
   Genes: RTMO02130

6. 10-Formyltetrahydrofolate:5-phosphoribosylglycinamide formyltransferase, EC 2.1.2.2
   10-Formyltetrahydrofolate + 5'-Phosphoribosylglycinamide <=> H+ + Tetrahydrofolate + 5'-Phosphoribosyl-N-formylglycinamide  (cytosol)
   Genes: RTMO00387

7. 5,10-Methylenetetrahydrofolate:glycine hydroxymethyltransferase, EC 2.1.2.1
   L-Serine + Tetrahydrofolate <=> H2O + 5,10-Methylenetetrahydrofolate + Glycine  (cytosol)
   Genes: RTMO1234

8. 5-methyltetrahydrofolate:NADP+ oxidoreductase, EC 1.5.1.20
   5,10-Methylenetetrahydrofolate + NADPH + H+ => 5-Methyltetrahydrofolate + NADP+  (cytosol)
   Genes: RTMO02786

9. 5-Methyltetrahydrofolate:L-homocysteine S-methyltransferase, EC 2.1.1.13
   L-Homocysteine + 5-Methyltetrahydrofolate => L-Methionine + Tetrahydrofolate  (cytosol)
   Genes: RTMO02784 or RTMO02786

10. S-aminomethyldihydrolipoylprotein:(6S)-tetrahydrofolate aminomethyltransferase (ammonia-forming), EC 2.1.2.10
   S8-aminomethyldihydrolipoylprotein + H+ + Tetrahydrofolate => Dihydrolipoylprotein + Ammonium + 5,10-Methylenetetrahydrofolate  (cytosol)
   Genes: RTMO00049

11. 5,10-Methylenetetrahydrofolate:dUMP C-methyltransferase, EC 2.1.1.45
   5,10-Methylenetetrahydrofolate + dUMP => dTMP + Dihydrofolate  (cytosol)
   Genes: RTMO02101

12. 5,6,7,8-tetrahydrofolate:NADP+ oxidoreductase, EC 1.5.1.3
   Dihydrofolate + NADPH + H+ => NADP+ + Tetrahydrofolate  (cytosol)
   Genes: RTMO02100

13. 10-Formyltetrahydrofolate:5-phosphoribosyl-5-amino-4-imidazolecarboxamide formyltransferase, EC 2.1.2.3
   10-Formyltetrahydrofolate + 1-(5'-Phosphoribosyl)-5-amino-4-imidazolecarboxamide <=> Tetrahydrofolate + 1-(5'-Phosphoribosyl)-5-formamido-4-imidazolecarboxamide  (cytosol)
   Genes: RTMO00388

14. dihydrofolate:NADP+ oxidoreductase, EC 1.5.1.3
   Dihydrofolate + NADP+ <=> Folate + NADPH + H+  (cytosol)
   Genes: RTMO02100

15. 5,6,7,8-tetrahydrofolate:NADP+ oxidoreductase, EC 1.5.1.3
   Folate + 2 NADPH + 2 H+ => 2 NADP+ + Tetrahydrofolate  (cytosol)
   Genes: RTMO02100

16. 5-methyltetrahydrofolate:NAD+ oxidoreductase, EC 1.5.1.20
   5,10-Methylenetetrahydrofolate + NADH + H+ => NAD+ + 5-Methyltetrahydrofolate  (cytosol)
   Genes: RTMO02786

17. 5-Formyltetrahydrofolate cyclo-ligase (ADP-forming), EC 6.3.3.2
   ATP + 5-Formyltetrahydrofolate => 5,10-Methenyltetrahydrofolate + ADP + Orthophosphate  (cytosol)
   Genes: RTMO00081

Subsystem: 00670 - One carbon pool by folate